MNXR206039: reaction in the MetaNetX namespace

Reaction: (S)-lactate + 2 Ferricytochrome c = 2 Ferrocytochrome C + 2 H(+) + pyruvate
Mass and charge balanced.
Compounds:
- (S)-lactate (MNXM1371363; chebi:16651), C3H5O3, charge -1, SMILES C[C@H](O)C(=O)[O-]
- Ferricytochrome c (MNXM1582433; vmhM:ficytC), C42H52FeN8O6S2, charge 1, SMILES CN=C(O)C(N)CSC(C)C1=C(C)/C2=C/C3=C(C(C)SCC(N)C(=O)[N-]C)C(C)=C(/C=C4NC(=C\C5=N/C(=C\C1=N2)C(C)=C5CCC(=O)O)/C(CCC(=O)[O-])=C\4C)N3.[Fe+3]
- Ferrocytochrome C (MNXM1582439; vmhM:focytC), C42H52FeN8O6S2, charge 0, SMILES CN=C(O)C(N)CSC(C)C1=C(C)/C2=C/C3=C(C(C)SCC(N)C(=O)[N-]C)C(C)=C(/C=C4NC(=C\C5=N/C(=C\C1=N2)C(C)=C5CCC(=O)O)/C(CCC(=O)[O-])=C\4C)N3.[Fe+2]
- H(+) (MNXM1; mnx:PROTON), H, charge 1, SMILES [H+]
- pyruvate (MNXM23; chebi:15361), C3H3O3, charge -1, SMILES CC(=O)C(=O)[O-]

The same reaction in each source database:
- VMH L_LACD: 2 Ferricytochrome c + L-lactate => 2 h + Pyruvate + 2 Ferrocytochrome C
- VMH L_LACDr: 2 Ferricytochrome c + L-lactate => 2 h + Pyruvate + 2 Ferrocytochrome C
